EC 2.2.1.6: acetolactate synthase (BRENDA) (part 13 of 20)
Reaction: 2 pyruvate = 2-acetolactate + CO2

kcat/KM:
- 0.004 mM-1 s-1 for pyruvate (mutant Q110E, pH 7.6, 37°C); Escherichia coli [Vyazmensky 2011]
- 0.011 mM-1 s-1 for 2-oxobutanoate (wild-type, pH 7.6, 37°C); Escherichia coli [Steinmetz 2010]
- 0.04 mM-1 s-1 for pyruvate (mutant Q110H pH 7.6, 37°C); Escherichia coli [Vyazmensky 2011]
- 0.05 mM-1 s-1 for pyruvate (mutant R289Q, pH 7.6, 37°C); Escherichia coli [Belenky 2012]
- 0.07 mM-1 s-1 for pyruvate (mutant E60A, pH 7.6, 37°C); Escherichia coli [Belenky 2012]
- 0.09 mM-1 s-1 for pyruvate (mutant Q110A, pH 7.6, 37°C); Escherichia coli [Vyazmensky 2011]
- 0.1 mM-1 s-1 for pyruvate (mutant E60Q, pH 7.6, 37°C); Escherichia coli [Belenky 2012]
- 0.2 mM-1 s-1 for pyruvate (mutant Q110N, pH 7.6, 37°C); Escherichia coli [Vyazmensky 2011]
- 0.205 mM-1 s-1 for pyruvate (pH 7.5, 37°c, recombinant mutant P126T); Mycobacterium tuberculosis [Baig 2013]
- 0.208 mM-1 s-1 for pyruvate (mutant E47Q, pH 7.6, 37°C); Escherichia coli [Vyazmensky 2011]
- 0.23 mM-1 s-1 for pyruvate (mutant F109M, pH 7.6, 37°C); Escherichia coli [Steinmetz 2010]
- 0.32 mM-1 s-1 for pyruvate (wild type enzyme, at pH 7.5 and 20°C); Oryza sativa Indica Group [Piao 2018]
- 0.352 mM-1 s-1 for pyruvate (pH 7.5, 37°c, recombinant mutant P126V); Mycobacterium tuberculosis [Baig 2013]
- 0.375 mM-1 s-1 for pyruvate (mutant E47A, pH 7.6, 37°C); Escherichia coli [Vyazmensky 2011]
- 0.42 mM-1 s-1 for pyruvate (mutant DELTAW548, presence of imazethapyr, pH 7.5, 37°C); Oryza sativa Japonica Group [Fang 2020]
- 0.46 mM-1 s-1 for pyruvate (mutant V391A, pH 7.6, 37°C); Escherichia coli [Belenky 2012]
- 0.46 mM-1 s-1 for pyruvate (mutant enzyme S627N, in the presence of imazamox, at pH 7.5 and 20°C); Oryza sativa Indica Group [Piao 2018]
- 0.51 mM-1 s-1 for pyruvate (mutant DELTAW548, presence of bispyribac-sodium, pH 7.5, 37°C); Oryza sativa Japonica Group [Fang 2020]
- 0.52 mM-1 s-1 for pyruvate (mutant enzyme S627N, at pH 7.5 and 20°C); Oryza sativa Indica Group [Piao 2018]
- 0.63 mM-1 s-1 for pyruvate (mutant DELTAW548, presence of flucarbazone-sodium, pH 7.5, 37°C); Oryza sativa Japonica Group [Fang 2020]
- 0.69 mM-1 s-1 for pyruvate (mutant DELTAW548, presence of rimsulfuron, pH 7.5, 37°C); Oryza sativa Japonica Group [Fang 2020]
- 0.7 mM-1 s-1 for pyruvate (mutant DELTAW548, pH 7.5, 37°C); Oryza sativa Japonica Group [Fang 2020]
- 0.7 mM-1 s-1 for pyruvate (mutant V375A, pH 7.6, 37°C); Escherichia coli [Steinmetz 2010]
- 0.71 mM-1 s-1 for pyruvate (mutant DELTAW548, presence of chlorimuron-methyl, pH 7.5, 37°C); Oryza sativa Japonica Group [Fang 2020]
- 0.71 mM-1 s-1 for pyruvate (wild-type, pH 7.5, 37°C); Oryza sativa Japonica Group [Fang 2020]
- 0.72 mM-1 s-1 for pyruvate (mutant DELTAW548, presence of sulfometuron-methyl, pH 7.5, 37°C); Oryza sativa Japonica Group [Fang 2020]
- 1.2 mM-1 s-1 for pyruvate (mutant V477I, pH 7.6, 37°C); Escherichia coli [Belenky 2012]
- 1.3 mM-1 s-1 for 2-oxobutanoate (mutant V375A, pH 7.6, 37°C); Escherichia coli [Steinmetz 2010]
- 1.7 mM-1 s-1 for pyruvate (mutant R289K, pH 7.6, 37°C); Escherichia coli [Belenky 2012]
- 10 mM-1 s-1 for pyruvate (mutant Q487S, pH 7.0, 37°C); Bacillus subtilis [Atsumi 2009]
- 11.4 mM-1 s-1 for pyruvate (mutant enzyme S627N, in the presence of imazethapyr, at pH 7.5 and 20°C); Oryza sativa Indica Group [Piao 2018]
- 1158 mM-1 s-1 for pyruvate (pH 7.5, 37°C, recombinant wild-type enzyme); Mycobacterium tuberculosis [Baig 2013]
- 13.5 mM-1 s-1 for pyruvate (mutant C83A, pH 7.6, 37°C); Escherichia coli [Belenky 2012]
- 14.9 mM-1 s-1 for pyruvate (wild-type, pH 7.6, 37°C); Escherichia coli [Belenky 2012]
- 18.8 mM-1 s-1 for pyruvate (mutant C83S, pH 7.6, 37°C); Escherichia coli [Belenky 2012]
- 2.4 mM-1 s-1 for pyruvate (mutant M263A, pH 7.6, 37°C); Escherichia coli [Belenky 2012]
- 27.22 mM-1 s-1 for pyruvate (pH 7.5, 37°c, recombinant mutant P126A); Mycobacterium tuberculosis [Baig 2013]
- 3.3 mM-1 s-1 for pyruvate (mutant Q480W, pH 7.6, 37°C); Escherichia coli [Belenky 2012]
- 3.6 mM-1 s-1 for pyruvate (mutant V375I, pH 7.6, 37°C); Escherichia coli [Steinmetz 2010]
- 3.8 mM-1 s-1 for pyruvate (at pH 6.8 and 37°C); Enterococcus faecalis [Lee 2013b]
- 5 mM-1 s-1 for pyruvate (mutant L476M, pH 7.6, 37°C); Escherichia coli [Belenky 2012]
- 6.1 mM-1 s-1 for pyruvate (mutant C83T, pH 7.6, 37°C); Escherichia coli [Belenky 2012]
- 6.1 mM-1 s-1 for pyruvate (wild-type, pH 7.6, 37°C); Escherichia coli [Steinmetz 2010, Vyazmensky 2011]
- 6.7 mM-1 s-1 for pyruvate (mutant Q487A, pH 7.0, 37°C); Bacillus subtilis [Atsumi 2009]
- 6.9 mM-1 s-1 for pyruvate (mutant L476M/Q480W, pH 7.6, 37°C); Escherichia coli [Belenky 2012]
- 6.9 mM-1 s-1 for pyruvate (mutant Q487G, pH 7.0, 37°C); Bacillus subtilis [Atsumi 2009]
- 8.9 mM-1 s-1 for pyruvate (wild-type, pH 7.0, 37°C); Bacillus subtilis [Atsumi 2009]

Specific activity:
- assay methods; Escherichia coli [Eoyang 1988]
- effects of pyruvate and sucrose on relative ALS activity in light and dark conditions, overview; Schoenoplectiella juncoides, Lindernia dubia, Lindernia micrantha, Lindernia procumbens [Uchino 2007a]
- isozyme substrate specificities; Escherichia coli [Vinogradov 2005]
- specific activity also depends on protein concentration, with lower concentration giving lower activity, activity may be generally increased by pre-incubation at 30°C prior to assay; Leuconostoc lactis [Carroll 1999]
- spectrophotometric assay involving an indirect detection of the product acetolactate; Zea mays [Singh 1988b]
- time lag during the production of acetolactate from pyruvate and cofactors. Time lag is temperature depended being lowest at 37°C with 250 seconds; Nicotiana tabacum [Hwang 2003]
- 0.0023 µmol/min/mg (pH 7.5, 37°C, purified recombinant His6-tagged mutant E85A); Mycobacterium tuberculosis [Baig 2014]
- 0.0043 µmol/min/mg (substrate: pyruvate, pH 7.5, 37°C, in the presence of 3.5 M KCl); Haloferax volcanii [Vyazmensky 2000]
- 0.03 µmol/min/mg (mutant H351Q, 37°C, pH 7.5); Nicotiana tabacum [Oh 2001]
- 0.034 µmol/min/mg (pH 7.5, 37°C, purified recombinant His6-tagged mutant E85Q); Mycobacterium tuberculosis [Baig 2014]
- 0.04 µmol/min/mg (mutant H351M, 37°C, pH 7.5); Nicotiana tabacum [Oh 2001]
- 0.04 µmol/min/mg (pH 7.5, 37°C, purified recombinant His6-tagged mutant H84A); Mycobacterium tuberculosis [Baig 2014]
- 0.06 µmol/min/mg (catalytic subunit ilvI, regulatory subunit ilvN, 37°C, pH 7.6); Escherichia coli [Vyazmensky 2009]
- 0.0616 µmol/min/mg; Triticum aestivum [Southan 1996]
- 0.063 µmol/min/mg (mutant DELTA567-582, 37°C, pH 7.4); Nicotiana tabacum [Kim 2004]
- 0.063 µmol/min/mg (pH 7.5, 37°C, purified recombinant His6-tagged mutant E85D); Mycobacterium tuberculosis [Baig 2014]
- 0.068 µmol/min/mg (mutant DELTA630, 37°C, pH 7.4); Nicotiana tabacum [Kim 2004]
- 0.09 µmol/min/mg (mutant D374A/D375A, pH 7.5, 37°C); Nicotiana tabacum [Le 2005a]
- 0.135 µmol/min/mg; Claviceps purpurea [Maier 1989]
- 0.15 µmol/min/mg (purified enzyme, at pH 7.4 and 37°C); Anabaena azotica [Zheng 2015]
- 0.17 µmol/min/mg (isolated catalytic subunit, pH 7.5, 37°C); Mycobacterium tuberculosis [Choi 2010]
- 0.19 µmol/min/mg (pH 7.5, 37°C, purified recombinant His6-tagged mutant H84T); Mycobacterium tuberculosis [Baig 2014]
- 0.22 µmol/min/mg (pH 7.5, 37°C, purified recombinant His6-tagged mutant Q86A); Mycobacterium tuberculosis [Baig 2014]
- 0.4075 µmol/min/mg; Neurospora crassa [Glatzer 1972]
- 0.64 µmol/min/mg (mutant D374E/D375E, pH 7.5, 37°C); Nicotiana tabacum [Le 2005a]
- 0.65 µmol/min/mg (mutant D375A, pH 7.5, 37°C); Nicotiana tabacum [Le 2005a]
- 0.66 µmol/min/mg; Zea mays [Muhitch 1987]
- 0.77 µmol/min/mg (mutant D374E, pH 7.5, 37°C); Nicotiana tabacum [Le 2005a]
- 0.844 µmol/min/mg; Leuconostoc mesenteroides [Phalip 1995]
- 0.91 µmol/min/mg (mutant D374A, pH 7.5, 37°C); Nicotiana tabacum [Le 2005a]
- 1.02 µmol/min/mg (mutant K255F, pH 7.5, 37°C); Nicotiana tabacum [Yoon 2002]
- 1.13 µmol/min/mg (holoenzyme, pH 7.5, 37°C); Mycobacterium tuberculosis [Choi 2010]
- 1.13 µmol/min/mg (pH 7.5, 37°C); Mycobacterium tuberculosis [Choi 2010]
- 1.3 µmol/min/mg (catalytic subunit ilvB, regulatory subunit ilvB, 37°C, pH 7.6); Escherichia coli [Vyazmensky 2009]
- 1.5 µmol/min/mg (calculated per subunit, purified recombinant His-tagged enzyme); Bacillus anthracis [Choi 2007b]
- 1.5 µmol/min/mg (pH 7.6, 37°C); Escherichia coli [Pham 2010]
- 1.5 µmol/min/mg (purified recombinant enzyme); Haemophilus influenzae [Choi 2007a]
- 1.53 µmol/min/mg (mutant D375E, pH 7.5, 37°C); Nicotiana tabacum [Le 2005a]
- 1.55 µmol/min/mg (wild-type, pH 7.5, 37°C); Nicotiana tabacum [Le 2005a]
- 1.58 µmol/min/mg (mutantH351F, 37°C, pH 7.5); Nicotiana tabacum [Oh 2001]
- 1.59 µmol/min/mg; Hordeum vulgare [Durner 1988]
- 1.6 µmol/min/mg (mutant E47A, 37°C, pH 7.6); Escherichia coli [Bar-Ilan 2001]
- 1.73 µmol/min/mg (wild-type, 37°C, pH 7.4); Nicotiana tabacum [Kim 2004]
- 1.87 µmol/min/mg (wild-type, pH 7.5, 37°C); Nicotiana tabacum [Yoon 2002]
- 11 µmol/min/mg (mutant W574); Arabidopsis thaliana [Chang 1998]
- 11 µmol/min/mg (presence of 20 mM acetate, pH 7.5, 37°C); Mycobacterium tuberculosis [Singh 2011]
- 11.9 µmol/min/mg (mutant W464L with His-tag, pH 7.6, 37°C); Escherichia coli [Tittmann 2005]
- 12 µmol/min/mg (mutant enzyme A122V); Arabidopsis thaliana [Chang 1998]
- 12.6 µmol/min/mg (wild-type, pH 7.0, 60°C); Thermus thermophilus [Cheng 2016]
- 13.5 µmol/min/mg (pH 7.5, 37°C); Pseudomonas sp. [Lang 2011]
- 150 µmol/min/mg (30°C, 60 ng protein per assay); Leuconostoc lactis [Carroll 1999]
- 163 µmol/min/mg (after 30.2fold purification, at pH 7.0 and 80°C); Thermotoga maritima [Eram 2015]
- 163 µmol/min/mg (pH 7.0, 85°C, purified recombinant catalytic subunit); Thermotoga maritima [Eram 2015]
- 17 µmol/min/mg (wild-type with His-tag, pH 7.6, 37°C); Escherichia coli [Tittmann 2005]
- 2 µmol/min/mg (mutant E47Q, 37°C, pH 7.6); Escherichia coli [Bar-Ilan 2001]
- 2.17 µmol/min/mg (mutant K255Q, pH 7.5, 37°C); Nicotiana tabacum [Yoon 2002]
- 2.6 µmol/min/mg (mutant M250A with His-tag, pH 7.6, 37°C); Escherichia coli [Tittmann 2005]
- 2.67 µmol/min/mg; Hordeum vulgare [Chong 1997]
- 2.8 µmol/min/mg (mutant R276K with His-tag, pH 7.6, 37°C); Escherichia coli [Tittmann 2005]
- 2.8 µmol/min/mg (pH 7.5, 37°C, purified recombinant His6-tagged wild-type enzyme); Mycobacterium tuberculosis [Baig 2014]
- 2.8 µmol/min/mg (purified catalytic subunit); Mycobacterium tuberculosis [Choi 2005]
- 20 µmol/min/mg (wild-type, 37°C, pH 7.6); Escherichia coli [Bar-Ilan 2001]
- 20 µmol/min/mg (wild-type, pH 7.6, 37°C); Escherichia coli [Tittmann 2005]
- 20.9 µmol/min/mg (wild-type AHAS III, truncated regulatory subunit ilvH-DELTA 86, pH 7.6, 37°C); Escherichia coli [Vyazmensky 2009]
- 200 µmol/min/mg (37°C); Enterobacter cloacae [Kaushal 2003]
- 22.7 µmol/min/mg (mutant V375I, pH 7.6, 37°C); Escherichia coli [Steinmetz 2010]
- 25.3 µmol/min/mg; Salmonella enterica subsp. enterica serovar Typhimurium [Schloss 1985]
- 25.6 µmol/min/mg; Pseudomonas aeruginosa [Arfin 1973a]
- 267 µmol/min/mg (30°C, 90 ng protein per assay); Leuconostoc lactis [Carroll 1999]
- 2883 µmol/min/mg (pH 7.0, 30°C, sulfonylurea-susceptible biotype); Schoenoplectiella juncoides [Tanaka 2003]
- 2950 µmol/min/mg (pH 7.0, 30°C, sulfonylurea-resistant biotype); Schoenoplectiella juncoides [Tanaka 2003]
- 3.12 µmol/min/mg (large subunit, pH 7.9, 55°C); Geobacillus stearothermophilus [Porat 2004]
- 3.23 µmol/min/mg (mutant H392M, 37°C, pH 7.5); Nicotiana tabacum [Oh 2001]
- 3.4 µmol/min/mg (mutant F109M, pH 7.6, 37°C); Escherichia coli [Steinmetz 2010]
- 32 µmol/min/mg (catalytic subunit ilvB, truncated regulatory subunit ilvB-DELTA86, 37°C, pH 7.6); Escherichia coli [Vyazmensky 2009]
- 34.3 µmol/min/mg (wild-type, pH 7.6, 37°C); Escherichia coli [Steinmetz 2010]
- 35.4 µmol/min/mg (at pH 6.5 and 37°C); Bacillus licheniformis [Huo 2018]
- 36 µmol/min/mg (presence of 20 mM acetate, pH 7.5, 37°C); Mycobacterium tuberculosis [Singh 2011]
- 4.15 µmol/min/mg (mutant K299Q pH 7.5, 37°C); Nicotiana tabacum [Yoon 2002]
- 4.4 µmol/min/mg (mutant enzyme W574L); Arabidopsis thaliana [Chang 1998]
- 4.6 µmol/min/mg (purified holoenzyme); Mycobacterium tuberculosis [Choi 2005]
- 42 µmol/min/mg (pH 7.5, 37°C); Mycobacterium tuberculosis [Singh 2011]
- 49 µmol/min/mg; Escherichia coli [Eoyang 1984]
- 49 µmol/min/mg (catalytic subunit plus small subunit, pH 7.0, 30°C); Saccharomyces cerevisiae [Pang 1999]
- 49.8 µmol/min/mg (catalytic subunit ilvB, regulatory subunit ilvM, 37°C, pH 7.6); Escherichia coli [Vyazmensky 2009]
- 5.4 µmol/min/mg (crude extract, at pH 7.0 and 80°C); Thermotoga maritima [Eram 2015]
- 5.78 µmol/min/mg (wild-type, 37°C, pH 7.5); Nicotiana tabacum [Oh 2001]
- 50.8 µmol/min/mg (wild-type AHAS I, 37°C, pH 7.6); Escherichia coli [Vyazmensky 2009]
- 53 µmol/min/mg (fusion protein with N-terminal oligohistidine at the large subunit); Escherichia coli [Hill 1997]
- 6.25 µmol/min/mg; Serratia marcescens [Joo 1998]
- 6.8 µmol/min/mg (catalytic subunit, pH 7.0, 30°C); Saccharomyces cerevisiae [Pang 1999]
- 60.4 µmol/min/mg (wild-type AHAS II, 37°C, pH 7.6); Escherichia coli [Vyazmensky 2009]
- 60.5 µmol/min/mg (reconstituted, recombinant holoenzyme); Escherichia coli [Vinogradov 2006]
- 63.6 µmol/min/mg (recombinant holoenzyme); Escherichia coli [Vinogradov 2006]
- 7.88 µmol/min/mg; Arabidopsis thaliana [Chang 1997a]
- 7.96 µmol/min/mg (mutant Y35N/K139R/V172A/H474R, pH 7.0, 60°C); Thermus thermophilus [Cheng 2016]
- 8 µmol/min/mg (pH 7.5, 37°C); Mycobacterium tuberculosis [Singh 2011]
- 8.13 µmol/min/mg (mutant H747R, pH 7.0, 60°C); Thermus thermophilus [Cheng 2016]
- 8.2 µmol/min/mg (mutant V375A, pH 7.6, 37°C); Escherichia coli [Steinmetz 2010]
- 8.28 µmol/min/mg; Bacillus subtilis [Holtzclaw 1975]
- 8.51 µmol/min/mg (mutant S653N); Arabidopsis thaliana [Chang 1998]
- 9.16 µmol/min/mg (holoenzyme, pH 7.9, 55°C); Geobacillus stearothermophilus [Porat 2004]
- 9.3 µmol/min/mg (catalytic subunit ilvI, regulatory subunit ilvM, 37°C, pH 7.6); Escherichia coli [Vyazmensky 2009]
- 9.4 µmol/min/mg (wild-type AHAS III, pH 7.6, 37°C); Escherichia coli [Vyazmensky 2009]

Function:
- active site structure, catalytically relevant structure-function relationships, overview; Bacillus subtilis [Sommer 2015]
- homology modeling of Mycobacterium tuberculosis enzyme is performed by using crystal structures, PDB IDs 1N0H and 1JSC, from the Saccharomyces cerevisiae enzyme as template, molcular dynamics simulation; Mycobacterium tuberculosis [Baig 2014]
- molecular dynamics simulation studies suggest that the conserved His84 and Gln86 residues residues are likely to play a key role in maintaining the Glu85 side chain in the required geometry with N1'atom of thiamine diphosphate during catalysis; Mycobacterium tuberculosis [Baig 2014]
- structure homology modeling; Mycobacterium tuberculosis [Baig 2013]
- structure homology modeling of wild-type enzyme and H474R enzyme mutant, structure comparisons, overview; Thermus thermophilus [Cheng 2016]
- the catabolic enzyme form lacks a regulatory subunit. Residue His 111, which is widely present as phenylalanine in many other ThDP-dependent enzymes, plays a crucial role in substrate binding, importance of residues H111, Q112, and Q411 residues for catalysis, Q112 and Q411 might be involved in thiamine diphosphate binding, enzyme structure homology modeling, overview; Enterococcus faecalis [Lee 2015]
- the domains are crucial to the function of MoIlv2 and MoIlv6 during pathogenicity on rice and barley leaves, functional analysis of enzyme domains, overview; Pyricularia oryzae [Du 2013]
- there exist two types of the enzyme, catabolic and anabolic AHAS. The anabolic form of the enzyme consists of two subunits out of which one is catalytic while the other is regulatory in nature. The regulatory subunit acts via feedback inhibition; Salmonella enterica subsp. enterica serovar Typhimurium, Pseudomonas aeruginosa, Escherichia coli, Mycobacterium tuberculosis [Gokhale 2015]
- wild-type and mutant H28A/N484A active site structure analysis, PDB IDs 2PGN and 4D5G; Azoarcus sp. [Loschonsky 2014a]
- evolution (acetolactate synthase and pyruvate decarboxylase are both thiamine diphosphate-dependent enzymes that use pyruvate as a substrate, but they produce different products.Whereas pyruvate decarboxylase catalyzes the non-oxidative decarboxylation of pyruvate to acetaldehyde, acetolactate synthase, which is involved in the biosynthesis of branched amino acids (Val, Leu, Ile), catalyzes the carboligation between two pyruvate molecules to form an acetolactate molecule and carbon dioxide, structural and functional similarities of the enzymes, overview); Thermus thermophilus [Cheng 2016]
- evolution (the enzyme belongs to the ALS enzyme family that forms a distinct subgroup of ThDP-dependent enzymes. The ALS subfamily differs significantly in structure and possibly in catalytic mechanism, phylogenetic analysis. The ThDP-dependent enzymes cluster into three distinct sequence groups: acetolactate synthases, acetohydroxyacid synthases, and carboxylases. Eventhough ALS and AHAS catalyze the same reaction, they show different cofactors and domain structure: AHAS family enzymes have both catalytic and regulatory subunits, structure comparisons, overview); Bacillus subtilis [Sommer 2015]
- evolution (three types of isozymes, AHAS I, II, III, are found in Enterobacteria encoded by ilvBN, ilvGMEDA, ilvIH operons, respectively. Bacterial AHAS consists of a regulatory and a catalytic subunit); Salmonella enterica subsp. enterica serovar Typhimurium, Pseudomonas aeruginosa, Escherichia coli, Mycobacterium tuberculosis [Gokhale 2015]
- evolution (two types of ALSs, anabolic acetohydroxyacid synthase (AHAS) and catabolic ALSs (cALS). The anabolic AHAS is primarily found in plants, fungi, and bacteria, is involved in the biosynthesis of branched-chain amino acids, and contains FAD, whereas the cALS is found only in some bacteria and is involved in the butanediol fermentation pathway. Both of the enzymes are thiamine diphosphate-dependent and require a divalent metal ion for catalytic activity. The catabolic ALS can be distinguished from anabolic AHAS by a low optimal pH of about pH 6.0, FAD-independent functionality, a genetic location within the butanediol operon, and lack of a regulatory subunit. In all of the crystal structures of ThDP-dependent enzymes determined to date, with the exception of glyoxylate carbo-ligase (GCL), a highly conerved glutamate residue is found at hydrogen-bonding distance from the N1' atom of the aminopyrimidine ring of the boundThDP and plays a key role in catalysis. In Enterococcus faecalis it is Glu49); Enterococcus faecalis [Lee 2013a]
- malfunction (deletion of the als gene abolishes acetoin production. Deletion of gene als in an engineered strain of Pyrococcus furiosus containing an additional pathway for ethanol production significantly improves the yield of ethanol); Pyrococcus furiosus [Nguyen 2016]
- malfunction (deletion of the enzyme gene abolishes acetoin production); Pyrococcus furiosus [Nguyen 2016]
- malfunction (enzyme inhibition abolishes biosynthesis of brachend chain amino acids and leads to bacteriostasis); Salmonella enterica subsp. enterica serovar Typhimurium, Pseudomonas aeruginosa, Escherichia coli, Mycobacterium tuberculosis [Gokhale 2015]
- malfunction (the A205F substitution in acetolactate synthase, confirmed in a population of allotetraploid annual bluegrass, confers resistance to imidazolinone, sulfonylurea, triazolopyrimidines, sulfonylaminocarbonyl triazolinones, and pyrimidinyl(thio)benzoate herbicides); Poa annua [Brosnan 2016]
- malfunction (the als defective strain, which is incapable of producing C4 compounds, appears sensitive to pyruvate under acidic conditions rendering it unable to grow. Accordingly, the als-mutant strain shows a simultaneous inability to alkalinize internal and external media); Lactococcus lactis [Zuljan 2014]
- malfunction (the conserved His84 and Gln86 residues lie in the catalytic dimer interface of the enzyme. Mutational analyses of these invariants lead to significant reduction in their activity with reduced affinity toward the substrate); Mycobacterium tuberculosis [Baig 2014]
- malfunction (the deletion mutants DELTAMoilv2 and DELTAMoilv6 are both auxotrophic for leucine, isoleucine and valine, and are defective in conidial morphogenesis, appressorial penetration and pathogenicity, phenotypes, overview); Pyricularia oryzae [Du 2013]
- malfunction (the enzyme-deficient strain cannot produce acetoin, 2,3-butanediol, and L-valine); Bacillus licheniformis [Huo 2018]
- malfunction (the sulfonylurea-resistant plants, found in a population from paddy fields in Japan, harbor amino acid substitutions at Pro197 or Trp574 in either ALS1 or ALS2 (the amino acid number is standardized to the Arabidopsis thaliana sequence)); Schoenoplectiella juncoides [Yamato 2013]
- metabolism (acetohydroxyacid synthase is the key enzyme in branched chain amino acid biosynthesis pathway, overview); Thermotoga maritima [Eram 2015]
- metabolism (acetohydroxyacid synthase or asacetolactate synthase catalyzes the first step in the biosynthe-sis of branched-chain amino acids such as isoleucine, leucine, and valine. This reaction involves synthesizing either (2S)-acetolactate from two molecules of pyruvate or (2S)-2-aceto-2-hydroxybutyrate from pyruvate and 2-oxobutyrate); Mycobacterium tuberculosis [Baig 2014]
- metabolism (acetolactate synthase catalyses the first common step in leucine, isoleucine and valine biosynthesis); Pyricularia oryzae [Du 2013]
- metabolism (acetolactate synthase is a thiamine diphosphate-dependent enzyme that is involved in the biosynthesis of branched amino acids (Val, Leu, Ile), catalyzing the carboligation between two pyruvate molecules to form an acetolactate molecule and carbon dioxide); Thermus thermophilus [Cheng 2016]
- metabolism (enzyme AHAS catalyses the condensation of either two molecules of pyruvate to form acetolactate in the leucine and valine pathway, or of one molecule of pyruvate with one molecule of 2-oxobutyrate toform 2-aceto-2-hydroxybutyrate as the first step in the isoleucine biosynthesis); Helianthus annuus [Ochogavia 2014]
- metabolism (enzyme overexpression can effectively improve acetoin/2,3-butanediol and L-valine production in Bacillus licheniformis); Bacillus licheniformis [Huo 2018]

References:
[Singh 1988b] Singh, B.K.; Stidham, M.A.; Shaner, D.L. Assay of acetohydroxyacid synthase (1988), Anal. Biochem., 171, 173-179.
[Muhitch 1987] Muhitch, M.J.; Shaner, D.L.; Stidham, M.A. Imidazolinones and acetohydroxyacid synthase from higher plants (1987), Plant Physiol., 83, 451-456.
[Schloss 1985] Schloss, J.V.; VanDyk, D.E.; Vasta, J.F.; Kutny, R.M. Purification and properties of Salmonella typhimurium acetolactate synthase isozyme II from Escherichia coli HB101/pDU9 (1985), Biochemistry, 24, 4952-4959.
[Eoyang 1984] Eoyang, L.; Silverman, P.M. Purification and subunit composition of acetohydroxyacid synthase I from Escherichia coli K-12 (1984), J. Bacteriol., 157, 184-189.
[Holtzclaw 1975] Holtzclaw, W.D.; Chapman, L.F Degradative acetolactate synthase of Bacillus subtilis: purification and properties (1975), J. Bacteriol., 121, 917-922.
[Arfin 1973a] Arfin, S.M.; Koziell, D.A. Acetolactate synthase of Pseudomonas aeruginosa I. Purification and allosteric properties (1973), Biochim. Biophys. Acta, 321, 348-355.
[Glatzer 1972] Glatzer, L.; Eakin, E.; Wagner, R.P. Acetohydroxy acid synthetase with a pH optimum of 7.5 from Neurospora crassa mitochondria: characterization and partial purification (1972), J. Bacteriol., 112, 453-464.
[Chang 1997a] Chang, A.K.; Duggleby, R.G. Expression, purification and characterization of Arabidopsis thaliana acetohydroxyacid synthase (1997), Biochem. J., 327, 161-169.
[Chang 1998] Chang, A.K.; Duggleby, R.G. Herbicide-resistant forms of Arabidopsis thaliana acetohydroxyacid synthase: characterization of the catalytic properties and sensitivity to inhibitors of four defined mutants (1998), Biochem. J., 333, 765-777.
[Hill 1997] Hill, C.H.; Pang, S.S.; Duggleby, R.G. Purification of Escherichia coli acetohydroxyacid synthase isoenzyme II and reconstitution of active enzyme from its individual pure subunits (1997), Biochem. J., 327, 891-898.
[Southan 1996] Southan, M.D.; Copeland, L. Physical and kinetic properties of acetohydroxyacid synthase from wheat leaves (1996), Physiol. Plant., 98, 824-832.
[Durner 1988] Durner, J.; Böger, P. Acetolactate synthase from barley (Hordeum vulgare L.): purification and partial characterization (1988), Z. Naturforsch. C, 43, 850-856.
[Joo 1998] Joo, H.S.; Kim, S.S. Purification and characterization of the catabolic alpha-acetolactate synthase from Serratia marcescens (1998), J. Biochem. Mol. Biol., 31, 37-43.
[Maier 1989] Maier, W.; Luthra, R.; Gröger, D. Acetohydroxyacid synthase from Claviceps purpurea: partial purification and characterization (1989), J. Basic Microbiol., 29, 483-490.
[Chong 1997] Chong, C.K.; Chang, S.I.; Choi, J.D. Purification and characterization of acetolactate synthase from barley (1997), J. Biochem. Mol. Biol., 30, 274-279.
[Eoyang 1988] Eoyang, L.; Silverman, P.M. Purification and assays of acetolactate synthase I from Escherichia coli K-12 (1988), Methods Enzymol., 166, 435-445.
[Phalip 1995] Phalip, V.; Schmitt, P.; Divies, C. Purification and characterization of the catabolic alpha-acetolactate synthase from Leuconostoc mesenteroides subsp. cremonis (1995), Curr. Microbiol., 31, 316-321.
[Oh 2001] Oh, K.J.; Park, E.J.; Yoon, M.Y.; Han, T.R.; Choi, J.D. Roles of histidine residues in tobacco acetolactate synthase (2001), Biochem. Biophys. Res. Commun., 282, 1237-1243.
[Yoon 2002] Yoon, T.Y.; Chung, S.M.; Chang, S.I.; Yoon, M.Y.; Hahn, T.R.; Choi, J.D. Roles of lysine 219 and 255 residues in tobacco acetolactate synthase (2002), Biochem. Biophys. Res. Commun., 293, 433-439.
[Kim 2004] Kim, J.; Beak, D.G.; Kim, Y.T.; Choi, J.D.; Yoon, M.Y. Effects of deletions at the C-terminus of tobacco acetohydroxyacid synthase on the enzyme activity and cofactor binding (2004), Biochem. J., 384, 59-68.
[Pang 1999] Pang, S.S.; Duggleby, R.G. Expression, purification, characterization, and reconstitution of the large and small subunits of yeast acetohydroxyacid synthase (1999), Biochemistry, 38, 5222-5231.
[Bar-Ilan 2001] Bar-Ilan, A.; Balan, V.; Tittmann, K.; Golbik, R.; Vyazmensky, M.; Hubner, G.; Barak, Z.; Chipman, D.M. Binding and activation of thiamin diphosphate in acetohydroxyacid synthase (2001), Biochemistry, 40, 11946-11954.
[Le 2005a] Le, D.T.; Yoon, M.Y.; Tae Kim, Y.; Choi, J.D. Two consecutive aspartic acid residues conferring herbicide resistance in tobacco acetohydroxy acid synthase (2005), Biochim. Biophys. Acta, 1749, 103-112.
[Hwang 2003] Hwang, J.; Kim, J.; Kim, Y.t.; Choi, J.d.; Yoon, M.y. Lag time of the recombinant acetohydroxy acid synthase from tobacco (2003), Bull. Korean Chem. Soc., 24, 1856-1858.
[Carroll 1999] Carroll, N.M.; Ross, R.P.; Kelly, S.M.; Price, N.C.; Sheehan, D.; Cogan, T.M. Characterization of recombinant acetolactate synthase from Leuconostoc lactis NCW1 (1999), Enzyme Microb. Technol., 25, 61-67.
[Tanaka 2003] Tanaka, Y. Properties of acetolactate synthase from sulfonylurea-resistant Scirpus juncoides Roxb. var. ohwianus T. Koyama (2003), Pestic. Biochem. Physiol., 77, 147-153.
[Tittmann 2005] Tittmann, K.; Vyazmensky, M.; Hubner, G.; Barak, Z.; Chipman, D.M. The carboligation reaction of acetohydroxyacid synthase II: steady-state intermediate distributions in wild type and mutants by NMR (2005), Proc. Natl. Acad. Sci. USA, 102, 553-558.
[Kaushal 2003] Kaushal, A.; Pabbi, S.; Sharma, P. Characterization of 2,3-butanediol-forming and valine-sensitive alpha-acetolactate synthase of Enterobacter cloacae (2003), World J. Microbiol. Biotechnol., 19, 487-493.
[Vinogradov 2005] Vinogradov, M.; Kaplun, A.; Vyazmensky, M.; Engel, S.; Golbik, R.; Tittmann, K.; Uhlemann, K.; Meshalkina, L.; Barak, Z.; Huebner, G.; Chipman, D.M. Monitoring the acetohydroxy acid synthase reaction and related carboligations by circular dichroism spectroscopy (2005), Anal. Biochem., 342, 126-133.
[Vinogradov 2006] Vinogradov, V.; Vyazmensky, M.; Engel, S.; Belenky, I.; Kaplun, A.; Kryukov, O.; Barak, Z.; Chipman, D.M. Acetohydroxyacid synthase isozyme I from Escherichia coli has unique catalytic and regulatory properties (2006), Biochim. Biophys. Acta, 1760, 356-363.
[Choi 2005] Choi, K.J.; Yu, Y.G.; Hahn, H.G.; Choi, J.D.; Yoon, M.Y. Characterization of acetohydroxyacid synthase from Mycobacterium tuberculosis and the identification of its new inhibitor from the screening of a chemical library (2005), FEBS Lett., 579, 4903-4910.
[Atsumi 2009] Atsumi, S.; Li, Z.; Liao, J.C. Acetolactate synthase from Bacillus subtilis serves as a 2-ketoisovalerate decarboxylase for isobutanol biosynthesis in Escherichia coli (2009), Appl. Environ. Microbiol., 75, 6306-6311.
[Choi 2007a] Choi, K.J.; Noh, K.M.; Kim, D.E.; Ha, B.H.; Kim, E.E.; Yoon, M.Y. Identification of the catalytic subunit of acetohydroxyacid synthase in Haemophilus influenzae and its potent inhibitors (2007), Arch. Biochem. Biophys., 466, 24-30.
[Vyazmensky 2009] Vyazmensky, M.; Zherdev, Y.; Slutzker, A.; Belenky, I.; Kryukov, O.; Barak, Z.; Chipman, D.M. Interactions between large and small subunits of different acetohydroxyacid synthase isozymes of Escherichia coli (2009), Biochemistry, 48, 8731-8737.
[Choi 2007b] Choi, K.; Pham, C.N.; Jung, H.; Han, S.; Choi, J.; Kim, J.; Yoon, M. Expression of acetohydroxyacid synthase from Bacillus anthracis and its potent inhibitors (2007), Bull. Korean Chem. Soc., 28, 1109-1113.
[Uchino 2007a] Uchino, A.; Watanabe, H. Effects of pyruvate and sucrose on acetolactate synthase activity in Lindernia species and Schoenoplectus juncoides in an in vivo assay (2007), Weed Biol. Manag., 7, 184-187.
[Steinmetz 2010] Steinmetz, A.; Vyazmensky, M.; Meyer, D.; Barak, Z.E.; Golbik, R.; Chipman, D.M.; Tittmann, K. Valine 375 and phenylalanine 109 confer affinity and specificity for pyruvate as donor substrate in acetohydroxy acid synthase isozyme II from Escherichia coli (2010), Biochemistry, 49, 5188-5199.
[Vyazmensky 2011] Vyazmensky, M.; Steinmetz, A.; Meyer, D.; Golbik, R.; Barak, Z.; Tittmann, K.; Chipman, D.M. Significant catalytic roles for Glu47 and Gln 110 in all four of the C-C bond-making and -breaking steps of the reactions of acetohydroxyacid synthase II (2011), Biochemistry, 50, 3250-3260.
[Pham 2010] Pham, N.C.; Moon, J.Y.; Cho, J.H.; Lee, S.J.; Park, J.S.; Kim, D.E.; Park, Y.; Yoon, M.Y. Characterization of acetohydroxyacid synthase I from Escherichia coli K-12 and identification of its inhibitors (2010), Biosci. Biotechnol. Biochem., 74, 2281-2286.
[Lang 2011] Lang, Z.F.; Shen, J.J.; Cai, S.; Zhang, J.; He, J.; Li, S.P. Expression, characterization, and site-directed mutation of a multiple herbicide-resistant acetohydroxyacid synthase (rAHAS) from Pseudomonas sp. Lm10 (2011), Curr. Microbiol., 63, 145-150.
[Choi 2010] Choi, J.; Gedi, V.; Pham, C.; Ryu, K.; Lee, H.; Kim, G.; Yoon, M. Site-directed mutagenesis of catalytic and regulatory subunits of Mycobacterium tuberculosis acetohydroxyacid synthase (2010), Enzyme Microb. Technol., 46, 304-308.
[Belenky 2012] Belenky, I.; Steinmetz, A.; Vyazmensky, M.; Barak, Z.; Tittmann, K.; Chipman, D.M. Many of the functional differences between acetohydroxyacid synthase (AHAS) isozyme I and other AHASs are a result of the rapid formation and breakdown of the covalent acetolactate-thiamin diphosphate adduct in AHAS I (2012), FEBS J., 279, 1967-1979.
[Singh 2011] Singh, V.; Chandra, D.; Srivastava, B.S.; Srivastava, R. Biochemical and transcription analysis of acetohydroxyacid synthase isoforms in Mycobacterium tuberculosis identifies these enzymes as potential targets for drug development (2011), Microbiology, 157, 29-37.
[Vyazmensky 2000] Vyazmensky, M.; Barak, Z.; Chipman, D.M., Eichler, J. Characterization of acetohydroxy acid synthase activity in the archaeon Haloferax volcanii (2000), Comp. Biochem. Physiol. B Biochem. Mol. Biol., 125, 205-210.
[Loschonsky 2014a] Loschonsky, S.; Wacker, T.; Waltzer, S.; Giovannini, P.P.; McLeish, M.J.; Andrade, S.L.; Mueller, M. Extended reaction scope of thiamine diphosphate dependent cyclohexane-1,2-dione hydrolase: from C-C bond cleavage to C-C bond ligation (2014), Angew. Chem. Int. Ed. Engl., 53, 14402-14406.
[Eram 2015] Eram, M.; Sarafuddin, B.; Gong, F.; Ma, K. Characterization of acetohydroxyacid synthase from the hyperthermophilic bacterium (2015), Biochem. Biophys. Rep., 4, 89-97.
[Lee 2013a] Lee, M.; Lee, S.; Cho, J.; Ryu, S.; Koo, B.; Yoon, M. Role of a highly conserved and catalytically important glutamate-49 in the Enterococcus faecalis acetolactate synthase (2013), Bull. Korean Chem. Soc., 34, 669-672.
[Sommer 2015] Sommer, B.; von Moeller, H.; Haack, M.; Qoura, F.; Langner, C.; Bourenkov, G.; Garbe, D.; Loll, B.; Brueck, T. Detailed structure-function correlations of Bacillus subtilis acetolactate synthase (2015), ChemBioChem, 16, 110-118.
[Gokhale 2015] Gokhale, K.; Tilak, B. Mechanisms of bacterial acetohydroxyacid synthase (AHAS) and specific inhibitors of Mycobacterium tuberculosis AHAS as potential drug candidates against tuberculosis (2015), Curr. Drug Targets, 16, 689-699.
[Lee 2013b] Lee, S.; Kim, J.; La, I.; Kim, S.; Yoon, M. Characterization of recombinant FAD-independent catabolic acetolactate synthase from Enterococcus faecalis V583 (2013), Enzyme Microb. Technol., 52, 54-59.
[Baig 2013] Baig, I.A.; Gedi, V.; Lee, S.C.; Koh, S.H.; Yoon, M.Y. Role of a highly conserved proline-126 in ThDP binding of Mycobacterium tuberculosis acetohydroxyacid synthase (2013), Enzyme Microb. Technol., 53, 243-249.
[Baig 2014] Baig, I.A.; Moon, J.Y.; Kim, M.S.; Koo, B.S.; Yoon, M.Y. Structural and functional significance of the highly-conserved residues in Mycobacterium tuberculosis acetohydroxyacid synthase (2014), Enzyme Microb. Technol., 58-59, 52-59.
[Lee 2015] Lee, S.C.; Jung, I.P.; Baig, I.A.; Chien, P.N.; La, I.J.; Yoon, M.Y. Mutational analysis of critical residues of FAD-independent catabolic acetolactate synthase from Enterococcus faecalis V583 (2015), Int. J. Biol. Macromol., 72, 104-109.
[Zuljan 2014] Zuljan, F.A.; Repizo, G.D.; Alarcon, S.H.; Magni, C. alpha-Acetolactate synthase of Lactococcus lactis contributes to pH homeostasis in acid stress conditions (2014), Int. J. Food Microbiol., 188, 99-107.
[Nguyen 2016] Nguyen, D.; Lipscomb, G.; Schut, G.; Vaccaro, B.; Basen, M.; Kelly, R.; Adams, M. Temperature-dependent acetoin production by Pyrococcus furiosus is catalyzed by a biosynthetic acetolactate synthase and its deletion improves ethanol production (2016), Metab. Eng., 34, 71-79.
[Du 2013] Du, Y.; Zhang, H.; Hong, L.; Wang, J.; Zheng, X.; Zhang, Z. Acetolactate synthases MoIlv2 and MoIlv6 are required for infection-related morphogenesis in Magnaporthe oryzae (2013), Mol. Plant Pathol., 14, 870-884.
[Ochogavia 2014] Ochogavia, A.C.; Breccia, G.; Vega, T.; Felitti, S.A.; Picardi, L.A.; Nestares, G. Acetohydroxyacid synthase activity and transcripts profiling reveal tissue-specific regulation of ahas genes in sunflower (2014), Plant Sci., 224, 144-150.
[Brosnan 2016] Brosnan, J.T.; Vargas, J.J.; Breeden, G.K.; Grier, L.; Aponte, R.A.; Tresch, S.; Laforest, M. A new amino acid substitution (Ala-205-Phe) in acetolactate synthase (ALS) confers broad spectrum resistance to ALS-inhibiting herbicides (2016), Planta, 243, 149-159.
[Cheng 2016] Cheng, M.; Yoshiyasu, H.; Okano, K.; Ohtake, H.; Honda, K. Redirection of the reaction specificity of a thermophilic acetolactate synthase toward acetaldehyde formation (2016), PLoS ONE, 11, e0146146.
[Yamato 2013] Yamato, S.; Sada, Y.; Ikeda, H. Characterization of acetolactate synthase from sulfonylurea herbicide-resistant Schoenoplectus juncoides (2013), Weed Biol. Manag., 13, 104-113.
[Porat 2004] Porat, I.; Vinogradov, M.; Vyazmensky, M.; Lu, C.D.; Chipman, D.M.; Abdelal, A.T.; Barak, Z. Cloning and characterization of acetohydroxyacid synthase from Bacillus stearothermophilus (2004), J. Bacteriol., 186, 570-574.
[Huo 2018] Huo, Y.; Zhan, Y.; Wang, Q.; Li, S.; Yang, S.; Nomura, C.T.; Wang, C.; Chen, S. Acetolactate synthase (AlsS) in Bacillus licheniformis WX-02 enzymatic properties and efficient functions for acetoin/butanediol and L-valine biosynthesis (2018), Bioprocess Biosyst. Eng., 41, 87-96 .
[Piao 2018] Piao, Z.; Wang, W.; Wei, Y.; Zonta, F.; Wan, C.; Bai, J.; Wu, S.; Wang, X.; Fang, J. Characterization of an acetohydroxy acid synthase mutant conferring tolerance to imidazolinone herbicides in rice (Oryza sativa) (2018), Planta, 247, 693-703 .
[Zheng 2015] Zheng, P.; Sun, X.; Guo, L.; Shen, J. Cloning, expression, and characterization of an acetolactate synthase (ALS) gene from Anabaena azotica (2015), Process Biochem., 50, 1349-1356 .
[Fang 2020] Fang, J.; Wan, C.; Wang, W.; Ma, L.; Wang, X.; Cheng, C.; Zhou, J.; Qiao, Y.; Wang, X. Engineering herbicide-tolerance rice expressing an acetohydroxyacid synthase with a single amino acid deletion (2020), Int. J. Mol. Sci., 21, 1265.